exodeoxyribonuclease V
KEGG ortholog K01144
EC: 3.1.11.5

Functional classification
  KEGG Orthology (KO) > Not Included in Pathway or Brite > Unclassified: metabolism > Enzymes with EC numbers
  Enzymes > 3. Hydrolases > 3.1  Acting on ester bonds > 3.1.11  Exodeoxyribonucleases producing 5'-phosphomonoesters > 3.1.11.5  exodeoxyribonuclease V

Cross-references
  GO: 0008854
